cdc25 and chk1 regulatory pathway in response to dna damage

Organism: Homo sapiens
Source: BioCarta (as imported by the Pathway Interaction Database) cdc25pathway

Steps (the source gives no order; links and order are inferred where one step's product is used by another), forming a cycle whose starting point here is arbitrary:

1.
Equation: CDK1 {active} -> CDK1
Enzyme or catalyst: WEE1
Followed by: step 2

2.
Equation: CDK1 -> CDK1 {active}
Enzyme or catalyst: CDC25 (RASGRF1)
Followed by: step 1, step 3

3.
Equation: CDK1 {active} -> CDK1
Enzyme or catalyst: MYT1
Followed by: step 2

4.
Equation: ATM -> ATM {active}
Positive regulators: the process DNA damage
Followed by: step 5

5.
Equation: CHK1 (CHEK1) -> CHK1 (CHEK1) {active}
Enzyme or catalyst: ATM {active}
Followed by: step 6

6. Complex assembly
Equation: CDC25 (RASGRF1) + 14-3-3 (YWHAH) -> CDC25/14-3-3
Enzyme or catalyst: CHK1 (CHEK1) {active}
Where:
  CDC25/14-3-3 = complex of 14-3-3 (YWHAH), CDC25 (RASGRF1)

Members (7): ATM, CDK1, CHEK1, MYT1, RASGRF1, WEE1, YWHAH